NAD(+) biosynthesis in Lactobacillus johnsonii (strain CNCM I-12250 / La1 / NCC 533)

Class: Cofactor biosynthesis

Sub-pathway: NAD(+) from deamido-NAD(+) (ammonia route)
Step 1 of 1: NH(3)-dependent NAD(+) synthetase, gene nadE (LJ_1733), UniProt Q74I36, EC 6.3.1.5
  deamido-NAD(+) + NH4(+) + ATP = AMP + diphosphate + NAD(+) + H(+) [RHEA:21188]
  Function: Catalyzes the ATP-dependent amidation of deamido-NAD to form NAD. Uses ammonia as a nitrogen source.
  Evidence for the pathway: by sequence model
